ACKR5/GPR182 is a decoy receptor for CXCL12 (Human).
Organism: Homo sapiens
Type: Gene Ontology causal activity model

Activities:
1. protein-macromolecule adaptor activity, enabled by ARRB2 [direct assay: PMID 37554323]
   input: ACKR5 [PMID 37554323]
   occurs in: plasma membrane [PMID 37554323]
   part of: receptor internalization [PMID 37554323]
   directly positively regulates (+) step 2 (ACKR5 receptor decoy activity) [direct assay: PMID 37554323]
2. receptor decoy activity, enabled by ACKR5 [direct assay: PMID 37554323]
   input: CXCL12 [PMID 37554323]
   occurs in: plasma membrane [PMID 37554323]
   part of: negative regulation of chemokine-mediated signaling pathway [PMID 37554323]
   directly negatively regulates (-) step 3 (CXCL12 chemokine activity) [direct assay: PMID 37554323]
3. chemokine activity, enabled by CXCL12 [direct assay: PMID 38026988]
   input: CXCR4 [PMID 37554323]
   occurs in: extracellular region [PMID 8752281]
   part of: CXCL12-activated CXCR4 signaling pathway (part of immune response) [PMID 37554323]
   directly positively regulates (+) step 4 (CXCR4 C-X-C motif chemokine 12 receptor activity) [direct assay: PMID 38026988]
4. C-X-C motif chemokine 12 receptor activity, enabled by CXCR4 [direct assay: PMID 28978524]
   occurs in: plasma membrane [PMID 21540189]
   part of: immune response [PMID 37554323]

Gene products: ACKR5, ARRB2, CXCL12, CXCR4